Organism: Lactococcus lactis subsp. lactis (strain IL1403) (Streptococcus lactis)

Sub-pathway: (4-hydroxyphenyl)pyruvate from prephenate (NAD(+) route)
Step 1 of 1: Prephenate dehydrogenase, gene tyrA (LL1745), UniProt Q9CET9, EC 1.3.1.12
  prephenate + NAD(+) = 3-(4-hydroxyphenyl)pyruvate + CO2 + NADH [RHEA:13869]

Pathway: L-tyrosine biosynthesis (amino-acid biosynthesis) in Lactococcus lactis subsp. lactis (strain IL1403) (Streptococcus lactis).
